Pathway: tetrahydrofolate interconversion
Organism: Bartonella quintana (strain Toulouse) (Rochalimaea quintana)

Class: One-carbon metabolism

Member: Bifunctional protein FolD, gene folD (BQ02960), UniProt Q6G0I9, EC 1.5.1.5, 3.5.4.9
  (6R)-5,10-methylene-5,6,7,8-tetrahydrofolate + NADP(+) = (6R)-5,10-methenyltetrahydrofolate + NADPH [RHEA:22812]
  (6R)-5,10-methenyltetrahydrofolate + H2O = (6R)-10-formyltetrahydrofolate + H(+) [RHEA:23700]
  Evidence for the pathway: by sequence model
Member: Serine hydroxymethyltransferase, gene glyA (BQ05390), UniProt Q6G009, EC 2.1.2.1
  (6R)-5,10-methylene-5,6,7,8-tetrahydrofolate + glycine + H2O = (6S)-5,6,7,8-tetrahydrofolate + L-serine [RHEA:15481]
  Cofactors: pyridoxal 5'-phosphate
  Location: Cytoplasm
  Evidence for the pathway: by sequence model
